AT3G06690, putative acyl-coenzyme A oxidase (Arabidopsis thaliana)
============================================================

Lipid-related gene in the LIPID MAPS Proteome Database (LMP011172). Gene ID 819854. UniProt P0CZ24.

Alternate names: putative acyl-coenzyme A oxidase
EC Number: 1.3.3.6
Catalytic Activity: Acyl-CoA + O(2) = trans-2,3-dehydroacyl-CoA + H(2)O(2).
Similarity: Belongs to the acyl-CoA oxidase family. {ECO:0000305}.
GO function: acyl-CoA oxidase activity (IEA)
GO process: fatty acid beta-oxidation (IEA)
GO component: peroxisome (IEA)
Domains: Acyl-CoA dehydrogenase/oxidase C-terminal; Acyl-CoA oxidase, C-terminal